DDR1 (Homo sapiens): relations recorded in PhosphoSitePlus

DDR1 has its phosphorylation controlled by NEK6 [PMID 12023960].